AGK: pathway-derived functional interactions
Reactome functional interaction network. Organism: Homo sapiens.

AGK is functionally linked, without direction, to [same complex, shared input] MAP2K1, MAP2K2, MAPK1, MAPK3, MARK3.
AGK is inhibited by (-) [inhibition, same complex, shared input] KSR1.
AGK is inhibited by (-) [inhibition, shared input] BRAF.
AGK is inhibited by (-) [inhibition] HRAS, KRAS, NRAS, PEBP1, RAF1, YWHAB.